Oxidative Phosphorylation in Escherichia coli B str. REL606
Subsystem of iECB_1328, a genome-scale metabolic model of Escherichia coli B str. REL606. It holds 47 reactions and 86 genes.

- ADP [cytosol] + 4 H+ [periplasm] + Phosphate [cytosol] <-> ATP [cytosol] + H2O [cytosol] + 3 H+ [cytosol]. ATP synthase (four protons for one ATP) (periplasm) (EC 3.6.3.14), encoded by ((atpF [ECB_03620] and atpE [ECB_03621] and atpB [ECB_03622]) and (atpC [ECB_03615] and atpD [ECB_03616] and atpG [ECB_03617] and atpA [ECB_03618] and atpH [ECB_03619]) and atpI [ECB_03623]) or ((atpF [ECB_03620] and atpE [ECB_03621] and atpB [ECB_03622]) and (atpC [ECB_03615] and atpD [ECB_03616] and atpG [ECB_03617] and atpA [ECB_03618] and atpH [ECB_03619])). MetaNetX MNXR96136.
- ATP + CoA + L-Carnitine -> ADP + L-Carnitinyl-CoA + Phosphate in the cytosol. Carnitine-CoA Ligase, encoded by caiC [ECB_00041]. MetaNetX MNXR96895.
- L-Carnitinyl-CoA <-> D-carnitinyl-CoA in the cytosol. Carnitine-CoA racemase (EC 5.1.1), encoded by caiD [ECB_00040]. Rhea 30541, 30542; MetaNetX MNXR96896.
- L-Carnitinyl-CoA <-> Crotonobetainyl-CoA + H2O in the cytosol. Carnityl-CoA dehydratse (EC 4.2.1.149), encoded by caiD [ECB_00040]. Rhea 28339, 28341; KEGG R10675; MetaNetX MNXR96900.
- ATP + CoA + D-Carnitine -> ADP + D-carnitinyl-CoA + Phosphate in the cytosol. D-Carnitine-CoA Ligase, encoded by caiC [ECB_00041]. Rhea 30544, 30543; MetaNetX MNXR96901.
- ATP + CoA + Crotonobetaine -> ADP + Crotonobetainyl-CoA + Phosphate in the cytosol. Crotonobetaine-CoA Ligase, encoded by caiC [ECB_00041]. Rhea 30081, 30079; MetaNetX MNXR96937.
- 2 H+ [cytosol] + 0.5 O2 [cytosol] + Ubiquinol-8 [cytosol] -> H2O [cytosol] + 2 H+ [periplasm] + Ubiquinone-8 [cytosol]. Cytochrome oxidase bd (ubiquinol-8: 2 protons) (periplasm), encoded by (appC [ECB_00981] and appB [ECB_00982]) or (cydA [ECB_00692] and cydB [ECB_00693]). MetaNetX MNXR97031.
- 4 H+ [cytosol] + 0.5 O2 [cytosol] + Ubiquinol-8 [cytosol] -> H2O [cytosol] + 4 H+ [periplasm] + Ubiquinone-8 [cytosol]. Cytochrome oxidase bo3 (ubiquinol-8: 4 protons) (periplasm), encoded by cyoD [ECB_00380] and cyoC [ECB_00381] and cyoB [ECB_00382] and cyoA [ECB_00383]. MetaNetX MNXR97036.
- Formate [periplasm] + 2 H+ [cytosol] + Ubiquinone-8 [cytosol] -> CO2 [periplasm] + H+ [periplasm] + Ubiquinol-8 [cytosol]. Formate dehydrogenase (quinone-8) (periplasm), encoded by (fdoI [ECB_03777] and fdoH [ECB_03778] and fdnG [ECB_01432]) or (fdnG [ECB_01432] and fdnH [ECB_01433] and fdnI [ECB_01434]). Rhea 29077, 29075; MetaNetX MNXR99478.
- Glycerol 3-phosphate + Ubiquinone-8 -> Dihydroxyacetone phosphate + Ubiquinol-8 in the cytosol. Glycerol-3-phosphate dehydrogenase (ubiquinone-8), encoded by (glpA [ECB_02167] and glpB [ECB_02168] and glpC [ECB_02169]) or glpD [ECB_03277]. Rhea 28753, 28752; MetaNetX MNXR99880.
- D-Glucose [periplasm] + H2O [periplasm] + Ubiquinone-8 [cytosol] -> D-Gluconate [periplasm] + H+ [periplasm] + Ubiquinol-8 [cytosol]. Glucose dehydrogenase (ubiquinone-8 as acceptor) (periplasm), encoded by gcd [ECB_00123] or yliI [ECB_00804]. MetaNetX MNXR100177.
- Hydrogen [cytosol] + 2 H+ [cytosol] + Ubiquinone-8 [cytosol] -> 2 H+ [periplasm] + Ubiquinol-8 [cytosol]. Hydrogenase (ubiquinone-8: 2 protons) (periplasm), encoded by (hyaA [ECB_00975] and hyaB [ECB_00976] and hyaC [ECB_00977]) or (hycG [ECB_02569] and hycF [ECB_02570] and hyfG [ECB_02379] and hycD [ECB_02572] and hycC [ECB_02573] and hycB [ECB_02574]). Rhea 29062, 29061; MetaNetX MNXR100753.
- L-Lactate + Ubiquinone-8 -> Pyruvate + Ubiquinol-8 in the cytosol. L-Lactate dehydrogenase (ubiquinone) (EC 1.1.2.3), encoded by lldD [ECB_03463] or (ykgE [ECB_00262] and ykgF [ECB_00263] and ykgG [ECB_00264]). MetaNetX MNXR101273.
- H2O + Pyruvate + Ubiquinone-8 -> Acetate + CO2 + Ubiquinol-8 in the cytosol. Pyruvate oxidase, encoded by poxB [ECB_00876]. Rhea 29168, 29170; MetaNetX MNXR103067.
- D-Lactate + Ubiquinone-8 -> Pyruvate + Ubiquinol-8 in the cytosol. D-lactate dehydrogenase, encoded by dld [ECB_02063]. Rhea 29081, 29080; MetaNetX MNXR101039.
- H+ + NADH + Ubiquinone-8 -> NAD+ + Ubiquinol-8 in the cytosol. NADH dehydrogenase (ubiquinone-8 ), encoded by ndh [ECB_01105]. Rhea 29109, 29107; MetaNetX MNXR101872.
- H+ + NADPH + Ubiquinone-8 -> NADP+ + Ubiquinol-8 in the cytosol. NADPH Quinone Reductase (Ubiquinone-8), encoded by mdaB [ECB_02900]. Rhea 29114, 29112; MetaNetX MNXR101891.
- 4 H+ [cytosol] + NADH [cytosol] + Ubiquinone-8 [cytosol] -> 3 H+ [periplasm] + NAD+ [cytosol] + Ubiquinol-8 [cytosol]. NADH dehydrogenase (ubiquinone-8 & 3 protons) (periplasm) (EC 1.6.5.3), encoded by nuoN [ECB_02201] and nuoM [ECB_02202] and nuoL [ECB_02203] and nuoK [ECB_02204] and nuoJ [ECB_02205] and nuoI [ECB_02206] and nuoH [ECB_02207] and nuoG [ECB_02208] and nuoF [ECB_02209] and nuoE [ECB_02210] and nuoC [ECB_02211] and nuoB [ECB_02212] and nuoA [ECB_02213]. MetaNetX MNXR101864.
- NAD+ + NADPH -> NADH + NADP+ in the cytosol. NAD transhydrogenase (EC 1.6.1.3, 1.6.1.2, 1.6.1.1), encoded by udhA [ECB_03847] or (pntB [ECB_01571] and pntA [ECB_01572]). Rhea 11692, 11695; KEGG R00112; MetaNetX MNXR101898.
- 2 H+ [cytosol] + Nitrate [cytosol] + Ubiquinol-8 [cytosol] -> H2O [cytosol] + 2 H+ [periplasm] + Nitrite [cytosol] + Ubiquinone-8 [cytosol]. Nitrate reductase (Ubiquinol-8) (periplasm), encoded by (narV [ECB_01423] and narW [ECB_01424] and narH [ECB_01203] and narG [ECB_01202]) or (narG [ECB_01202] and narH [ECB_01203] and narJ [ECB_01204] and narI [ECB_01205]). Rhea 29149, 29148; MetaNetX MNXR101986.
- 5 H+ + 3 NADH + Nitrite -> 2 H2O + 3 NAD+ + Ammonium in the cytosol. Nitrite Reductase (NADH) (EC 1.7.1.4, 1.7.1.15), encoded by nirB [ECB_03216] and nirD [ECB_03217]. Rhea 24629, 24628; KEGG R00787; MetaNetX MNXR102062.
- ATP + Diphosphate <-> ADP + Inorganic triphosphate in the cytosol. Polyphosphate kinase, encoded by ppk [ECB_02393].
- ATP + Phosphate <-> ADP + Diphosphate in the cytosol. Polyphosphate kinase, encoded by ppk [ECB_02393].
- 2 O2 + Ubiquinol-8 -> 2 H+ + 2 Superoxide anion + Ubiquinone-8 in the cytosol. Quinol monooxygenase (Ubiquinol-8), encoded by ygiN [ECB_02901]. Rhea 29176, 29178; MetaNetX MNXR103392.
- Ubiquinone-8 + Succinate -> Fumarate + Ubiquinol-8 in the cytosol. Succinate dehydrogenase (irreversible), encoded by sdhC [ECB_00681] and sdhD [ECB_00682] and sdhA [ECB_00683] and sdhB [ECB_00684]. Rhea 29190, 29189; MetaNetX MNXR99641.
- 2 H+ [periplasm] + NADH [cytosol] + NADP+ [cytosol] -> 2 H+ [cytosol] + NAD+ [cytosol] + NADPH [cytosol]. NAD(P) transhydrogenase (periplasm) (EC 1.6.1.1), encoded by pntB [ECB_01571] and pntA [ECB_01572]. MetaNetX MNXR104805.
- H+ + NADPH + Oxidized thioredoxin -> NADP+ + Reduced thioredoxin in the cytosol. Thioredoxin reductase (NADPH) (EC 1.8.1.9, 1.6.4.5), encoded by (trxA [ECB_03659] and trxB [ECB_00892]) or (trxB [ECB_00892] and trxC [ECB_02476]). KEGG R02016; MetaNetX MNXR104766.
- 2 H+ [cytosol] + Menaquinol 8 [cytosol] + 0.5 O2 [cytosol] -> H2O [cytosol] + 2 H+ [periplasm] + Menaquinone 8 [cytosol]. Cytochrome oxidase bd (menaquinol-8: 2 protons) (periplasm), encoded by appC [ECB_00981] and appB [ECB_00982]. MetaNetX MNXR97032.
- Formate [periplasm] + 2 H+ [cytosol] + Menaquinone 8 [cytosol] -> CO2 [periplasm] + H+ [periplasm] + Menaquinol 8 [cytosol]. Formate Dehydrogenase (menaquinone-8) (periplasm), encoded by (fdnG [ECB_01432] and fdnH [ECB_01433] and fdnI [ECB_01434]) or (fdoI [ECB_03777] and fdoH [ECB_03778] and fdnG [ECB_01432]). MetaNetX MNXR99480.
- Dimethyl sulfoxide + Menaquinol 8 -> Dimethyl sulfide + H2O + Menaquinone 8 in the cytosol. Dimethyl sulfoxide reductase (Menaquinol 8), encoded by ynfE [ECB_01556] and ynfF [ECB_01557] and ynfG [ECB_01558] and ynfH [ECB_01559]. Rhea 29206, 29203; MetaNetX MNXR97529.
- Glycerol 3-phosphate + Menaquinone 8 -> Dihydroxyacetone phosphate + Menaquinol 8 in the cytosol. Glycerol-3-phosphate dehydrogenase (menaquinone-8), encoded by glpA [ECB_02167] and glpB [ECB_02168] and glpC [ECB_02169]. Rhea 29223, 29226; MetaNetX MNXR99881.
- 2 H+ [cytosol] + Menaquinol 8 [cytosol] + Nitrate [cytosol] -> H2O [cytosol] + 2 H+ [periplasm] + Menaquinone 8 [cytosol] + Nitrite [cytosol]. Nitrate reductase (Menaquinol-8) (periplasm), encoded by (narV [ECB_01423] and narW [ECB_01424] and narH [ECB_01203] and narG [ECB_01202]) or (narG [ECB_01202] and narH [ECB_01203] and narJ [ECB_01204] and narI [ECB_01205]). Rhea 29141, 29142; MetaNetX MNXR101988.
- Hydrogen [cytosol] + 2 H+ [cytosol] + Menaquinone 8 [cytosol] -> 2 H+ [periplasm] + Menaquinol 8 [cytosol]. Hydrogenase (menaquinone8: 2 protons) (periplasm), encoded by hyaA [ECB_00975] and hyaB [ECB_00976] and hyaC [ECB_00977]. Rhea 29052, 29051; MetaNetX MNXR100754.
- Menaquinol 8 + 2 O2 -> 2 H+ + Menaquinone 8 + 2 Superoxide anion in the cytosol. Quinol monooxygenase (menaquinol 8), encoded by ygiN [ECB_02901]. Rhea 29186, 29184; MetaNetX MNXR103393.
- L-Lactate + Menaquinone 8 -> Menaquinol 8 + Pyruvate in the cytosol. L-Lactate dehydrogenase (menaquinone) (EC 1.1.2.3), encoded by lldD [ECB_03463] or (ykgE [ECB_00262] and ykgF [ECB_00263] and ykgG [ECB_00264]). MetaNetX MNXR101275.
- H+ + Menaquinol 8 + Trimethylamine N-oxide -> H2O + Menaquinone 8 + Trimethylamine in the cytosol. Trimethylamine N-oxide reductase (menaquinol 8), encoded by ynfE [ECB_01556] and ynfF [ECB_01557] and ynfG [ECB_01558] and ynfH [ECB_01559]. Rhea 29281, 29282; MetaNetX MNXR104878.
- H+ + Menaquinone 8 + NADPH -> Menaquinol 8 + NADP+ in the cytosol. NADPH Quinone Reductase (Menaquinone-8), encoded by mdaB [ECB_02900]. Rhea 29116, 29115; MetaNetX MNXR101892.
- H+ [periplasm] + Menaquinol 8 [cytosol] + Trimethylamine N-oxide [periplasm] -> H2O [periplasm] + Menaquinone 8 [cytosol] + Trimethylamine [periplasm]. Trimethylamine N-oxide reductase (menaquinol 8) (periplasm), encoded by torC [ECB_00999] and torA [ECB_01000]. MetaNetX MNXR104879.
- H+ + Menaquinone 8 + NADH -> Menaquinol 8 + NAD+ in the cytosol. NADH dehydrogenase (menaquinone-8 & 0 protons), encoded by ndh [ECB_01105]. Rhea 29243, 29246; MetaNetX MNXR101863.
- Dimethyl sulfoxide [periplasm] + Menaquinol 8 [cytosol] -> Dimethyl sulfide [periplasm] + H2O [periplasm] + Menaquinone 8 [cytosol]. Dimethyl sulfoxide reductase (Menaquinol 8) (periplasm), no gene assigned. MetaNetX MNXR97530.
- 4 H+ [cytosol] + Menaquinone 8 [cytosol] + NADH [cytosol] -> 3 H+ [periplasm] + Menaquinol 8 [cytosol] + NAD+ [cytosol]. NADH dehydrogenase (menaquinone-8 & 3 protons) (periplasm) (EC 1.6.5.3), encoded by nuoN [ECB_02201] and nuoM [ECB_02202] and nuoL [ECB_02203] and nuoK [ECB_02204] and nuoJ [ECB_02205] and nuoI [ECB_02206] and nuoH [ECB_02207] and nuoG [ECB_02208] and nuoF [ECB_02209] and nuoE [ECB_02210] and nuoC [ECB_02211] and nuoB [ECB_02212] and nuoA [ECB_02213]. MetaNetX MNXR101865.
- 2-Demethylmenaquinone 8 + Glycerol 3-phosphate -> 2-Demethylmenaquinol 8 + Dihydroxyacetone phosphate in the cytosol. Glycerol-3-phosphate dehydrogenase (demethylmenaquinone-8) (EC 1.1.99.5), encoded by glpA [ECB_02167] and glpB [ECB_02168] and glpC [ECB_02169]. MetaNetX MNXR99882.
- 2-Demethylmenaquinol 8 [cytosol] + H+ [periplasm] + Trimethylamine N-oxide [periplasm] -> 2-Demethylmenaquinone 8 [cytosol] + H2O [periplasm] + Trimethylamine [periplasm]. Trimethylamine N-oxide reductase (demethylmenaquinol 8) (periplasm), encoded by torC [ECB_00999] and torA [ECB_01000]. MetaNetX MNXR104881.
- 2-Demethylmenaquinone 8 [cytosol] + Hydrogen [cytosol] + 2 H+ [cytosol] -> 2-Demethylmenaquinol 8 [cytosol] + 2 H+ [periplasm]. Hydrogenase (Demethylmenaquinone-8: 2 protons) (periplasm) (EC 1.18.99.1), encoded by hyaA [ECB_00975] and hyaB [ECB_00976] and hyaC [ECB_00977]. MetaNetX MNXR100755.
- 2-Demethylmenaquinone 8 [cytosol] + 4 H+ [cytosol] + NADH [cytosol] -> 2-Demethylmenaquinol 8 [cytosol] + 3 H+ [periplasm] + NAD+ [cytosol]. NADH dehydrogenase (demethylmenaquinone-8 & 3 protons) (periplasm) (EC 1.6.5.3), encoded by nuoN [ECB_02201] and nuoM [ECB_02202] and nuoL [ECB_02203] and nuoK [ECB_02204] and nuoJ [ECB_02205] and nuoI [ECB_02206] and nuoH [ECB_02207] and nuoG [ECB_02208] and nuoF [ECB_02209] and nuoE [ECB_02210] and nuoC [ECB_02211] and nuoB [ECB_02212] and nuoA [ECB_02213]. MetaNetX MNXR101866.
- 2-Demethylmenaquinone 8 + H+ + NADH -> 2-Demethylmenaquinol 8 + NAD+ in the cytosol. NADH dehydrogenase (demethylmenaquinone-8 & 0 protons), encoded by ndh [ECB_01105]. Rhea 30509, 30510; MetaNetX MNXR101876.
- 2-Demethylmenaquinone 8 + H+ + NADPH -> 2-Demethylmenaquinol 8 + NADP+ in the cytosol. NADPH Quinone Reductase (2-Demethylmenaquinone-8), encoded by mdaB [ECB_02900]. Rhea 30511, 30513; MetaNetX MNXR101893.

Genes: atpF, atpE, atpB, atpC, atpD, atpG, atpA, atpH, atpI, caiC, caiD, appC, appB, cydA, cydB, cyoD, cyoC, cyoB, cyoA, ynfE, ynfF, ynfG, ynfH, fdoI, fdoH, fdnG, fdnH, fdnI, glpA, glpB, glpC, glpD, gcd, yliI, hyaA, hyaB, hyaC, hycG, hycF, hyfG, hycD, hycC, hycB, lldD, ykgE, ykgF, ykgG, dld, nuoN, nuoM, nuoL, nuoK, nuoJ, nuoI, nuoH, nuoG, nuoF, nuoE, nuoC, nuoB, nuoA, ndh, mdaB, udhA, pntB, pntA, narV, narW, narH, narG, narJ, narI, nirB, nirD, poxB, ppk, ygiN, sdhC, sdhD, sdhA, sdhB, torC, torA, trxA, trxB, trxC